Organism: Homo sapiens
Source: DisGeNet, disease

Members (2):
CCM2, KRIT1

Category: Cavernous Angioma, Central Nervous System